tetrabromobisphenol A
Rattus norvegicus, Comparative Toxicogenomics Database, MeSH C020806

Tetrabromobisphenol A results in increased expression of mRNA:
- Abcc3, Abi1, Acly, Aebp2, Agfg1, Arf3, Arhgap42, B3gnt2, Ccar2, Ccdc62, Cd47, Cdc23, Cherp, Cmpk2, Comp, Coro2a, Ctps2, CTSV, Cyp2b3, Ddhd2, Ddx60, Dennd2b, Depdc7, Dixdc1, Dpysl2, E2f6, Eeig1, Elovl6, Fasn, Fgfbp3, Herc6, HLA-E, Ifi27, Ifi44, Ifi44l, Ifit3, Irf7, Irf9, Isg15, Kctd5, Klhdc2, Lgals5, Map2, Map7, Mbtps2, Mx2, Ncoa7, Oas1a, Oas1b, Oasl, Osbp, Parp12, Plcxd2, Pml, Prkx, Prpf40a, Prpsap2, Prss8, Ralbp1, Rell1, Rig1, Rnf213, Ropn1l, Rsad2, Rybp, Scd2, Sh3d19, Sh3yl1, Slc22a15, Smndc1, Snrnp27, Sp110, Ssr1, Stard3nl, Stat1, Stat2, Tdrd7, Tmco6, Tmem123, Tmem65, Tsx, Unkl, Uri1, Usp18, Wwc3, Ywhah, Zbtb24, Zfp467, ZNF346, ZNF446, Zwint (PMID 27914987)
- Acsbg1, Bmal1, Chka, Cldn22, Crabp1, Ecrg4, Elmod1, Igf1, Kif23, Lrp2, Nmb, Npas2, Ppara, Rprm, Rtn1, Scd, Scgb1c1, Sh3bgr, Slc22a3, Slc6a6, Stra6, Sult2a2, Ugt1a1 (PMID 28300664)
- Ccnb1, Ccnb2, Ccnd2, Cyp17a1, Cyp1b1, Cyp2b2, Hsd17b4, Thra, Ttr (PMID 26988606)
- Birc3, Casp6, Fas, Htt, Irgm, Tnfrsf10b, Tp53 (PMID 28970181)
- Hes1, Hey2, Jag1, Lgr5, Notch1, Vil1 (PMID 32041402)
- Trhr, Tshb (PMID 37487893)
- Bcl3 (PMID 22015988)
- Erbb2 (PMID 26353976)
- Snap25 (PMID 27693314)

Tetrabromobisphenol A results in decreased expression of mRNA:
- Adgre1, Agr2, Aif1, Akr1b15, Aspn, Bace2, C1qa, C2, C4a, C4b, Ccl6, Cd53, Cd68, Cdk1, Clca4, Cldn8, Clec10a, Clec4a3, Clec7a, Csgalnact1, Cst7, Ctse, Ctsz, Dbp, Dmbt1, Fam3b, Fcer1g, Fcgr1a, Gcnt2, Grem1, Gsta3, Iapp, Il18, Lgmn, Lilrb4, Ly49s7, Mmp7, Ms4a7, Muc1, Nat8, Pinlyp, Plek, Procr, Rarres1, Reg3g, RT1-Da, RT1-DMb, S100a9, Timp1, Tlr4, Usp2, Vsir (PMID 28300664)
- Ahi1, Ankrd48, Apoa4, C8g, Camk2n1, Cda, Cdkn1a, Cpq, Eml4, Fam13a, Gip, Gls2, Gpd1l, Gpt, Gsk3b, Hal, Hdac4, Hyal3, Iqce, LILRA6, Lpgat1, Mmp17, Msrb1, Nrtn, Plaat3, Ren, Rhoj, Setd5, Slc46a1, Slc4a1, Sox4, Tnnc2, Usp7, Vangl1 (PMID 27914987)
- Abl1, App, Atg3, Atp6v1g2, Commd4, Mapk8, Pten, Snca, Tnf, Xiap (PMID 28970181)
- Ccnd1, Ccnd3, Comt, Cyp11a1, Hsd17b2, Hsd3b5, Pparg, Sult1e1, Sult2a1 (PMID 26988606)
- Hsd3b1 (PMID 32416200)
- Thrb (PMID 37487893)

Tetrabromobisphenol A affects the expression of mRNA:
- Birc5, Cdk1, Cdk4, Cyp2b1, Esr1, Esr2, Igf1, Nr3c1, Ppara, Thrb, Ugt1a1 (PMID 26988606)
- Nefh (PMID 22954530)

Tetrabromobisphenol A results in increased expression of protein:
- Cyp2b1, Nr1i3 (PMID 24278553)
- Il1b, Tnf (PMID 28301301)
- Snap25 (PMID 27693314)

Tetrabromobisphenol A results in decreased activity of protein:
- Abcg2 (PMID 30830211)
- Cat (PMID 27718046)
- Hsd11b1 (PMID 38189224)
- Oga (PMID 31332466)

Tetrabromobisphenol A results in increased secretion of protein:
- Il1b, Il6, Tnf (PMID 31332466)

Tetrabromobisphenol A results in increased acetylation of protein:
- Akt1, Creb1 (PMID 31332466)

Tetrabromobisphenol A results in increased phosphorylation of protein:
- Mapk1, Mapk3 (PMID 17205976)

Tetrabromobisphenol A results in increased activity of protein:
- Thra, Thrb (PMID 22015988)

Tetrabromobisphenol A results in increased mutagenesis of gene:
- Tp53 (PMID 26353976)

Interactions in context:
- 2-chloro-5-nitrobenzanilide inhibits the reaction [tetrabromobisphenol A results in increased expression of and results in increased activity of ABCB1A protein] (PMID 30830211)
- Cycloheximide inhibits the reaction [tetrabromobisphenol A results in increased expression of and results in increased activity of ABCB1A protein] (PMID 30830211)
- Dactinomycin inhibits the reaction [tetrabromobisphenol A results in increased expression of and results in increased activity of ABCB1A protein] (PMID 30830211)
- Fulvestrant inhibits the reaction [tetrabromobisphenol A results in decreased expression of and results in decreased activity of ABCB1A protein] (PMID 30830211)
- tetrabromobisphenol A results in decreased expression of and results in decreased activity of ABCB1A protein (PMID 30830211)
- tetrabromobisphenol A results in increased expression of and results in increased activity of ABCB1A protein (PMID 30830211)
- tetrabromobisphenol A binds to and results in increased activity of AHR protein (PMID 12850102)
- [bastadin 12 co-treated with Ryanodine co-treated with Dizocilpine Maleate] inhibits the reaction [tetrabromobisphenol A results in decreased activity of CAT protein] (PMID 27718046)
- Butylated Hydroxyanisole inhibits the reaction [tetrabromobisphenol A results in decreased activity of CAT protein] (PMID 27718046)
- Glutathione inhibits the reaction [tetrabromobisphenol A results in decreased activity of CAT protein] (PMID 27718046)
- [tetrabromobisphenol A co-treated with Cadmium Chloride] results in increased activity of CAT protein (PMID 29702088)
- tetrabromobisphenol A promotes the reaction [[Oleic Acid co-treated with Palmitic Acid] results in increased expression of CPT1A mRNA] (PMID 25048947)
- [tetrabromobisphenol A results in increased expression of CYP2B1 protein] which results in increased abundance of Reactive Oxygen Species (PMID 24278553)
- N-(N-(3,5-difluorophenacetyl)alanyl)phenylglycine tert-butyl ester inhibits the reaction [tetrabromobisphenol A results in increased expression of HES1 mRNA] (PMID 32041402)
- N-(N-(3,5-difluorophenacetyl)alanyl)phenylglycine tert-butyl ester inhibits the reaction [tetrabromobisphenol A results in increased expression of HEY2 mRNA] (PMID 32041402)
- [N-acetylglucosaminono-1,5-lactone O-(phenylcarbamoyl)oxime co-treated with tetrabromobisphenol A] results in increased secretion of IL6 protein (PMID 31332466)
- N-(N-(3,5-difluorophenacetyl)alanyl)phenylglycine tert-butyl ester inhibits the reaction [tetrabromobisphenol A results in increased expression of LGR5 mRNA] (PMID 32041402)
- U 0126 inhibits the reaction [tetrabromobisphenol A results in increased phosphorylation of MAPK1 protein] (PMID 17205976)
- U 0126 inhibits the reaction [tetrabromobisphenol A results in increased phosphorylation of MAPK3 protein] (PMID 17205976)
- tetrabromobisphenol A inhibits the reaction [Triiodothyronine, Reverse binds to P4HB protein] (PMID 16617682)
- tetrabromobisphenol A promotes the reaction [[Oleic Acid co-treated with Palmitic Acid] results in increased expression of PLIN5 mRNA] (PMID 25048947)
- [tetrabromobisphenol A co-treated with Oleic Acid co-treated with Palmitic Acid] results in decreased expression of PPARA mRNA (PMID 25048947)
- tetrabromobisphenol A inhibits the reaction [[Oleic Acid co-treated with Palmitic Acid] results in decreased expression of PPARD mRNA] (PMID 25048947)
- tetrabromobisphenol A inhibits the reaction [[Oleic Acid co-treated with Palmitic Acid] results in increased expression of PPARG mRNA] (PMID 25048947)
- [N-acetylglucosaminono-1,5-lactone O-(phenylcarbamoyl)oxime co-treated with tetrabromobisphenol A] results in increased secretion of TNF protein (PMID 31332466)
- tetrabromobisphenol A promotes the reaction [[Oleic Acid co-treated with Palmitic Acid] results in increased expression of UCP2 mRNA] (PMID 25048947)
- tetrabromobisphenol A promotes the reaction [[Oleic Acid co-treated with Palmitic Acid] results in increased expression of UCP2 protein] (PMID 25048947)
- N-(N-(3,5-difluorophenacetyl)alanyl)phenylglycine tert-butyl ester inhibits the reaction [tetrabromobisphenol A results in increased expression of VIL1 mRNA] (PMID 32041402)

Effects on cell and tissue processes:
- [tetrabromobisphenol A co-treated with N-acetylglucosaminono-1,5-lactone O-(phenylcarbamoyl)oxime] results in increased apoptotic process, in PC12 Cells (PMID 31332466)
- tetrabromobisphenol A results in increased apoptotic process, in PC12 Cells (PMID 31332466)
- tetrabromobisphenol A results in increased apoptotic process, in Insulin-Secreting Cells, Cell Line (PMID 28301301)
- tetrabromobisphenol A affects ATP biosynthetic process, in Insulin-Secreting Cells, Cell Line (PMID 28301301)
- [tetrabromobisphenol A affects ATP biosynthetic process] which affects the abundance of Adenosine Triphosphate, in Insulin-Secreting Cells, Cell Line (PMID 28301301)
- Ascorbic Acid promotes the reaction [tetrabromobisphenol A affects calcium ion homeostasis], in Cerebellum, Neurons, Cells, Cultured (PMID 27718046)
- [bastadin 12 co-treated with Ryanodine co-treated with Dizocilpine Maleate] inhibits the reaction [tetrabromobisphenol A affects calcium ion homeostasis], in Cerebellum, Neurons, Cells, Cultured (PMID 27718046)
- Butylated Hydroxyanisole promotes the reaction [tetrabromobisphenol A affects calcium ion homeostasis], in Cerebellum, Neurons, Cells, Cultured (PMID 27718046)
- Glutathione inhibits the reaction [tetrabromobisphenol A affects calcium ion homeostasis], in Cerebellum, Neurons, Cells, Cultured (PMID 27718046)
- tetrabromobisphenol A affects calcium ion homeostasis, in Cerebellum, Neurons, Cells, Cultured (PMID 27718046)
- [bastadin 12 co-treated with Ryanodine co-treated with tetrabromobisphenol A] results in increased calcium ion import, in Cerebellum, Neurons, Cells, Cultured (PMID 26215658)
- Dizocilpine Maleate inhibits the reaction [[bastadin 12 co-treated with Ryanodine co-treated with tetrabromobisphenol A] results in increased calcium ion import], in Cerebellum, Neurons, Cells, Cultured (PMID 26215658)
- Dizocilpine Maleate inhibits the reaction [tetrabromobisphenol A results in increased calcium ion import], in Cerebellum, Neurons, Cells, Cultured (PMID 26215658)
- tetrabromobisphenol A results in increased calcium ion import, in Cerebellum, Neurons, Cells, Cultured (PMID 26215658)
- [tetrabromobisphenol A affects cardiolipin metabolic process] which affects cardiolipin binding, in Insulin-Secreting Cells, Cell Line (PMID 28301301)
- tetrabromobisphenol A affects cardiolipin metabolic process, in Insulin-Secreting Cells, Cell Line (PMID 28301301)
- [bastadin 12 co-treated with Dizocilpine Maleate co-treated with Ryanodine] promotes the reaction [Butylated Hydroxyanisole inhibits the reaction [tetrabromobisphenol A results in increased cell death]], in Cerebellum, Neurons, Cells, Cultured (PMID 27718046)
- [bastadin 12 co-treated with Dizocilpine Maleate co-treated with Ryanodine] promotes the reaction [Glutathione inhibits the reaction [tetrabromobisphenol A results in increased cell death]], in Cerebellum, Neurons, Cells, Cultured (PMID 27718046)
- [bastadin 12 co-treated with Ryanodine co-treated with Dizocilpine Maleate] inhibits the reaction [tetrabromobisphenol A results in increased cell death], in Cerebellum, Neurons, Cells, Cultured (PMID 27718046)
- Butylated Hydroxyanisole inhibits the reaction [tetrabromobisphenol A results in increased cell death], in Cerebellum, Neurons, Cells, Cultured (PMID 27718046)
- Cyclosporine inhibits the reaction [tetrabromobisphenol A results in increased cell death], in Cerebellum, Neurons, Cells, Cultured (PMID 27718046)
- Dizocilpine Maleate inhibits the reaction [tetrabromobisphenol A results in increased cell death], in Cerebellum, Neurons (PMID 26640238)
- Glutathione inhibits the reaction [tetrabromobisphenol A results in increased cell death], in Cerebellum, Neurons, Cells, Cultured (PMID 27718046)
- tetrabromobisphenol A affects cell death, in Neural Stem Cells, Cells, Cultured (PMID 28851516)
- tetrabromobisphenol A results in increased cell death, in Cerebellum, Neurons (PMID 26640238)
- tetrabromobisphenol A results in increased cell death, in Cerebellum, Neurons, Cells, Cultured (PMID 27718046)
- tetrabromobisphenol A results in increased cell death, in Cochlea, Hair Cells, Auditory (PMID 27592553)
- tetrabromobisphenol A results in increased cell death, in PC12 Cells (PMID 24395120)
- tetrabromobisphenol A results in increased cell death, in Central Nervous System, Cell Line, Tumor (PMID 24395120)
- Amiodarone inhibits the reaction [tetrabromobisphenol A analog results in increased cell population proliferation], in Pituitary Gland, Cell Line, Tumor (PMID 33095664)
- [bastadin 12 co-treated with Dizocilpine Maleate co-treated with Ryanodine] promotes the reaction [Butylated Hydroxyanisole inhibits the reaction [tetrabromobisphenol A results in decreased cell population proliferation]], in Cerebellum, Neurons, Cells, Cultured (PMID 27718046)
- [bastadin 12 co-treated with Dizocilpine Maleate co-treated with Ryanodine] promotes the reaction [Glutathione inhibits the reaction [tetrabromobisphenol A results in decreased cell population proliferation]], in Cerebellum, Neurons, Cells, Cultured (PMID 27718046)
- [bastadin 12 co-treated with Ryanodine co-treated with Dizocilpine Maleate] inhibits the reaction [tetrabromobisphenol A results in decreased cell population proliferation], in Cerebellum, Neurons, Cells, Cultured (PMID 27718046)
- Butylated Hydroxyanisole inhibits the reaction [tetrabromobisphenol A results in decreased cell population proliferation], in Cerebellum, Neurons, Cells, Cultured (PMID 27718046)
- Cyclosporine inhibits the reaction [tetrabromobisphenol A results in decreased cell population proliferation], in Cerebellum, Neurons, Cells, Cultured (PMID 27718046)
- Glutathione inhibits the reaction [tetrabromobisphenol A results in decreased cell population proliferation], in Cerebellum, Neurons, Cells, Cultured (PMID 27718046)
- tetrabromobisphenol A analog affects the reaction [Triiodothyronine results in increased cell population proliferation], in Pituitary Gland, Cell Line, Tumor (PMID 33095664)
- tetrabromobisphenol A analog results in increased cell population proliferation, in Pituitary Gland, Cell Line, Tumor (PMID 33095664)
- tetrabromobisphenol A promotes the reaction [Triiodothyronine results in increased cell population proliferation], in Pituitary Gland, Cell Line, Tumor (PMID 33095664)
- tetrabromobisphenol A results in decreased cell population proliferation, in Cerebellum, Neurons, Cells, Cultured (PMID 27718046)
- tetrabromobisphenol A results in decreased cell population proliferation, in PC12 Cells (PMID 24395120)
- tetrabromobisphenol A results in decreased cell population proliferation, in Central Nervous System, Cell Line, Tumor (PMID 24395120)
- tetrabromobisphenol A results in increased cell population proliferation, in Pituitary Gland, Cell Line, Tumor (PMID 33095664)
- [bastadin 12 co-treated with Ryanodine] inhibits the reaction [tetrabromobisphenol A affects cellular calcium ion homeostasis], in Cerebellum, Neurons, Cells, Cultured, Intracellular Space (PMID 26215658)
- Dizocilpine Maleate affects the reaction [[bastadin 12 co-treated with Ryanodine] inhibits the reaction [tetrabromobisphenol A affects cellular calcium ion homeostasis]], in Cerebellum, Neurons, Cells, Cultured, Intracellular Space (PMID 26215658)
- Dizocilpine Maleate inhibits the reaction [tetrabromobisphenol A affects cellular calcium ion homeostasis], in Cerebellum, Neurons, Cells, Cultured, Intracellular Space (PMID 26215658)
- [N-acetylglucosaminono-1,5-lactone O-(phenylcarbamoyl)oxime co-treated with tetrabromobisphenol A] affects cellular calcium ion homeostasis, in PC12 Cells (PMID 31332466)
- [Ryanodine co-treated with bastadin 12] inhibits the reaction [tetrabromobisphenol A affects cellular calcium ion homeostasis], in Cerebellum, Neurons, Cells, Cultured, Intracellular Space (PMID 25371527)
- tetrabromobisphenol A affects cellular calcium ion homeostasis, in PC12 Cells (PMID 24395120, 31332466)
- tetrabromobisphenol A affects cellular calcium ion homeostasis, in Cerebellum, Neurons, Cells, Cultured, Intracellular Space (PMID 25371527, 26215658)
- [bastadin 12 co-treated with Ryanodine co-treated with Dizocilpine Maleate] inhibits the reaction [tetrabromobisphenol A results in decreased cellular metabolic process], in Cerebellum, Neurons, Cells, Cultured (PMID 26215658)
- [bastadin 12 co-treated with Ryanodine] inhibits the reaction [tetrabromobisphenol A results in decreased cellular metabolic process], in Cerebellum, Neurons, Cells, Cultured (PMID 26215658)
- Dizocilpine Maleate inhibits the reaction [tetrabromobisphenol A results in decreased cellular metabolic process], in Cerebellum, Neurons, Cells, Cultured (PMID 26215658)
- N-(N-(3,5-difluorophenacetyl)alanyl)phenylglycine tert-butyl ester inhibits the reaction [tetrabromobisphenol A results in increased cellular metabolic process], in Intestines, Epithelial Cells, Cell Line (PMID 32041402)
- tetrabromobisphenol A results in decreased cellular metabolic process, in Cerebellum, Neurons, Cells, Cultured (PMID 26215658)
- tetrabromobisphenol A results in increased cellular metabolic process, in Intestines, Epithelial Cells, Cell Line (PMID 32041402)
- [bastadin 12 co-treated with Ryanodine co-treated with Dizocilpine Maleate] inhibits the reaction [tetrabromobisphenol A results in decreased cellular zinc ion homeostasis], in Cerebellar Cortex, Neurons, Cells, Cultured (PMID 28919410)
- Butylated Hydroxyanisole inhibits the reaction [tetrabromobisphenol A results in decreased cellular zinc ion homeostasis], in Cerebellar Cortex, Neurons, Cells, Cultured (PMID 28919410)
- [N,N,N',N'-tetrakis(2-pyridylmethyl)ethylenediamine binds to Zinc] inhibits the reaction [tetrabromobisphenol A results in decreased cellular zinc ion homeostasis], in Cerebellar Cortex, Neurons, Cells, Cultured (PMID 28919410)
- tetrabromobisphenol A affects estrogen metabolic process, in Uterus (PMID 26988606)
- tetrabromobisphenol A affects estrogen metabolic process, in Liver (PMID 26988606)
- tetrabromobisphenol A results in increased glial cell differentiation, in Neural Stem Cells, Cells, Cultured (PMID 28851516)
- Acetylcysteine inhibits the reaction [tetrabromobisphenol A results in decreased glutathione biosynthetic process], in Cerebellum, Neurons, Cells, Cultured (PMID 27718046)
- Ascorbic Acid inhibits the reaction [tetrabromobisphenol A results in decreased glutathione biosynthetic process], in Cerebellum, Neurons, Cells, Cultured (PMID 27718046)
- [bastadin 12 co-treated with Ryanodine co-treated with Dizocilpine Maleate] inhibits the reaction [tetrabromobisphenol A affects glutathione biosynthetic process], in Cerebellum, Neurons, Cells, Cultured (PMID 27718046)
- Butylated Hydroxyanisole inhibits the reaction [tetrabromobisphenol A results in decreased glutathione biosynthetic process], in Cerebellum, Neurons, Cells, Cultured (PMID 27718046)
- Glutathione inhibits the reaction [tetrabromobisphenol A results in decreased glutathione biosynthetic process], in Cerebellum, Neurons, Cells, Cultured (PMID 27718046)
- tetrabromobisphenol A results in decreased glutathione biosynthetic process, in Cerebellum, Neurons, Cells, Cultured (PMID 27718046)
- [tetrabromobisphenol A co-treated with Cadmium Chloride] results in increased lipid catabolic process, in Liver (PMID 29702088)
- tetrabromobisphenol A results in decreased lipid catabolic process, in Kidney (PMID 29702088)
- tetrabromobisphenol A inhibits the reaction [[Oleic Acid co-treated with Palmitic Acid] results in increased lipid droplet formation], in Liver, Cell Line, Tumor, Intracellular Space (PMID 25048947)
- N-(N-(3,5-difluorophenacetyl)alanyl)phenylglycine tert-butyl ester inhibits the reaction [tetrabromobisphenol A results in increased microvillus assembly], in Intestines, Epithelial Cells, Cell Line (PMID 32041402)
- tetrabromobisphenol A results in increased microvillus assembly, in Intestines, Epithelial Cells, Cell Line (PMID 32041402)
- [[N-acetylglucosaminono-1,5-lactone O-(phenylcarbamoyl)oxime co-treated with tetrabromobisphenol A] results in increased negative regulation of mitotic cell cycle] which results in increased mitotic G1 phase, in PC12 Cells (PMID 31332466)
- [tetrabromobisphenol A results in increased negative regulation of mitotic cell cycle] which results in increased mitotic G1 phase, in PC12 Cells (PMID 31332466)
- [[N-acetylglucosaminono-1,5-lactone O-(phenylcarbamoyl)oxime co-treated with tetrabromobisphenol A] results in increased negative regulation of mitotic cell cycle] which results in decreased mitotic S phase, in PC12 Cells (PMID 31332466)
- [tetrabromobisphenol A results in increased negative regulation of mitotic cell cycle] which results in decreased mitotic S phase, in PC12 Cells (PMID 31332466)
- tetrabromobisphenol A inhibits the reaction [Triiodothyronine results in increased negative regulation of cell death], in Pituitary Gland, Epithelial Cells, Cell Line, Tumor (PMID 37487893)
- [N-acetylglucosaminono-1,5-lactone O-(phenylcarbamoyl)oxime co-treated with tetrabromobisphenol A] results in increased negative regulation of mitotic cell cycle, in PC12 Cells (PMID 31332466)
- tetrabromobisphenol A results in increased negative regulation of mitotic cell cycle, in PC12 Cells (PMID 31332466)
- tetrabromobisphenol A results in increased negative regulation of sequestering of zinc ion, in Cerebellar Cortex, Neurons, Cells, Cultured (PMID 28919410)
- tetrabromobisphenol A results in increased negative regulation of thyroid hormone generation, in Serum (PMID 24278553)
- tetrabromobisphenol A affects neuron differentiation, in Neural Stem Cells, Cells, Cultured (PMID 28851516)
- Dizocilpine Maleate inhibits the reaction [tetrabromobisphenol A results in increased positive regulation of calcium ion import across plasma membrane], in Cerebellar Cortex, Neurons, Cells, Cultured (PMID 28919410)
- N,N,N',N'-tetrakis(2-pyridylmethyl)ethylenediamine promotes the reaction [tetrabromobisphenol A results in increased positive regulation of calcium ion import across plasma membrane], in Cerebellar Cortex, Neurons, Cells, Cultured (PMID 28919410)
- tetrabromobisphenol A results in increased positive regulation of calcium ion import across plasma membrane, in Cerebellar Cortex, Neurons, Cells, Cultured (PMID 28919410)
- tetrabromobisphenol A results in increased positive regulation of cell population proliferation, in Uterus (PMID 26988606)
- [bastadin 12 co-treated with Ryanodine] inhibits the reaction [tetrabromobisphenol A results in increased positive regulation of membrane depolarization], in Cerebellar Cortex, Neurons (PMID 30769291)
- Dizocilpine Maleate inhibits the reaction [tetrabromobisphenol A results in increased positive regulation of membrane depolarization], in Cerebellar Cortex, Neurons (PMID 30769291)
- tetrabromobisphenol A results in increased positive regulation of membrane depolarization, in Cerebellar Cortex, Neurons (PMID 30769291)
- N,N,N',N'-tetrakis(2-pyridylmethyl)ethylenediamine promotes the reaction [tetrabromobisphenol A results in decreased positive regulation of mitochondrial membrane potential], in Cerebellar Cortex, Neurons, Cells, Cultured (PMID 28919410)
- tetrabromobisphenol A results in decreased positive regulation of mitochondrial membrane potential, in Cerebellar Cortex, Neurons, Cells, Cultured (PMID 28919410)
- N,N,N',N'-tetrakis(2-pyridylmethyl)ethylenediamine promotes the reaction [tetrabromobisphenol A results in increased positive regulation of neuron death], in Cerebellar Cortex, Neurons, Cells, Cultured (PMID 28919410)
- tetrabromobisphenol A results in increased positive regulation of neuron death, in Cerebellar Cortex, Neurons, Cells, Cultured (PMID 28919410)
- N,N,N',N'-tetrakis(2-pyridylmethyl)ethylenediamine promotes the reaction [tetrabromobisphenol A results in increased positive regulation of reactive oxygen species biosynthetic process], in Cerebellar Cortex, Neurons, Cells, Cultured (PMID 28919410)
- tetrabromobisphenol A results in increased positive regulation of reactive oxygen species biosynthetic process, in Cerebellar Cortex, Neurons, Cells, Cultured (PMID 28919410)
- tetrabromobisphenol A results in decreased positive regulation of thyroid hormone generation, in Thyroid Gland (PMID 26988606)
- [tetrabromobisphenol A results in decreased positive regulation of thyroid hormone generation] which results in decreased abundance of Thyroxine, in Serum (PMID 26988606)
- tetrabromobisphenol A affects reactive nitrogen species metabolic process, in Insulin-Secreting Cells, Cell Line, Intracellular Space (PMID 28301301)
- [tetrabromobisphenol A affects reactive nitrogen species metabolic process] which results in increased abundance of Nitric Oxide, in Insulin-Secreting Cells, Cell Line, Intracellular Space (PMID 28301301)
- [bastadin 12 co-treated with Ryanodine co-treated with Dizocilpine Maleate] inhibits the reaction [tetrabromobisphenol A affects reactive oxygen species biosynthetic process], in Cerebellum, Neurons, Cells, Cultured (PMID 27718046)
- Butylated Hydroxyanisole inhibits the reaction [tetrabromobisphenol A results in increased reactive oxygen species biosynthetic process], in Cerebellum, Neurons, Cells, Cultured (PMID 27718046)
- Glutathione inhibits the reaction [tetrabromobisphenol A results in increased reactive oxygen species biosynthetic process], in Cerebellum, Neurons, Cells, Cultured (PMID 27718046)
- [tetrabromobisphenol A co-treated with N-acetylglucosaminono-1,5-lactone O-(phenylcarbamoyl)oxime] results in increased reactive oxygen species biosynthetic process, in PC12 Cells (PMID 31332466)
- tetrabromobisphenol A results in increased reactive oxygen species biosynthetic process, in Cerebellum, Neurons, Cells, Cultured (PMID 27718046)
- tetrabromobisphenol A results in increased reactive oxygen species biosynthetic process, in Central Nervous System, Cell Line, Tumor (PMID 24395120)
- tetrabromobisphenol A results in increased reactive oxygen species biosynthetic process, in PC12 Cells (PMID 24395120, 31332466)
- tetrabromobisphenol A affects reactive oxygen species metabolic process, in Insulin-Secreting Cells, Cell Line, Intracellular Space (PMID 28301301)
- [tetrabromobisphenol A affects reactive oxygen species metabolic process] which results in increased abundance of Reactive Oxygen Species, in Insulin-Secreting Cells, Cell Line, Intracellular Space (PMID 28301301)
- [bastadin 12 co-treated with Ryanodine co-treated with Dizocilpine Maleate] inhibits the reaction [tetrabromobisphenol A affects regulation of mitochondrial membrane potential], in Cerebellum, Neurons, Cells, Cultured (PMID 27718046)
- Glutathione promotes the reaction [tetrabromobisphenol A affects regulation of mitochondrial membrane potential], in Cerebellum, Neurons, Cells, Cultured (PMID 27718046)
- tetrabromobisphenol A affects regulation of mitochondrial membrane potential, in Cerebellum, Neurons, Cells, Cultured (PMID 27718046)
- tetrabromobisphenol A results in increased superoxide anion generation, in Insulin-Secreting Cells, Cell Line, Mitochondria (PMID 28301301)
- [tetrabromobisphenol A results in increased superoxide anion generation] which results in increased abundance of Superoxides, in Insulin-Secreting Cells, Cell Line, Mitochondria (PMID 28301301)
- [tetrabromobisphenol A co-treated with Cadmium Chloride] results in decreased superoxide dismutase activity, in Liver (PMID 29702088)
- [tetrabromobisphenol A co-treated with Cadmium Chloride] results in increased superoxide dismutase activity, in Kidney (PMID 29702088)
- tetrabromobisphenol A inhibits the reaction [[[Oleic Acid co-treated with Palmitic Acid] affects triglyceride metabolic process] which results in increased abundance of Triglycerides], in Liver, Cell Line, Tumor, Intracellular Space (PMID 25048947)
- tetrabromobisphenol A inhibits the reaction [[[[Oleic Acid co-treated with Palmitic Acid] affects triglyceride metabolic process] which results in increased abundance of Triglycerides] which results in increased secretion of Triglycerides], in Liver, Cell Line, Tumor, Intracellular Space (PMID 25048947)
- tetrabromobisphenol A affects urogenital system development, in Foreskin (PMID 32416200)
- tetrabromobisphenol A results in increased zinc ion transmembrane transport, in Cerebellar Cortex, Neurons, Cells, Cultured (PMID 28919410)
- [tetrabromobisphenol A results in increased zinc ion transmembrane transport] which results in increased export of Zinc, in Cerebellar Cortex, Neurons, Cells, Cultured (PMID 28919410)
